Type: synthetic organic

Targets:
- cyclin dependent kinase 1 [CDK1] (inhibitor, inhibition; pIC50 6.2; human; PMID 18077363)
- cyclin dependent kinase 5 [CDK5] (inhibitor, inhibition; pIC50 6.4; human; PMID 18077363)
- glycogen synthase kinase 3 beta [GSK3B] (inhibitor, inhibition; pIC50 6.0; human; PMID 18077363)

Ligand: Cdk1/5 inhibitor